SNORD167 (Homo sapiens): relations recorded in Comparative Toxicogenomics Database

SNORD167 is affected by benzo[e]pyrene [PMID 30157460]; methapyrilene [PMID 30157460].